motor behavior enabled by abcd1, scd, scdb (D. rerio)
Organism: Danio rerio
Type: Gene Ontology causal activity model

Activities:
1. activity of abcd1 [PMID 33690217]
   is causally upstream of or within swimming behavior [PMID 33690217]
2. activity of scd [PMID 33690217]
   is causally upstream of or within swimming behavior [PMID 33690217]
3. activity of scdb [PMID 33690217]
   is causally upstream of or within swimming behavior [PMID 33690217]
Other statements:
- abcd1
- molecular_function
- swimming behavior

Gene products: abcd1, scd, scdb